Reactions of EC class 2.1.2 outside named pathways (BKMS-react)

- 3-methyl-2-oxobutanoate hydroxymethyltransferase (EC 2.1.2.11): 2-dehydropantoate = 3-methyl-2-oxobutanoate + formaldehyde
   note: natural substrates
   ids: KEGG R01216; MetaCyc KETOPANTOALDOLASE-RXN; BRENDA BR343
- glycine hydroxymethyltransferase (EC 2.1.2.1): L-threo-3-Phenylserine = glycine + benzaldehyde
   note: natural substrates
   ids: KEGG R01766; MetaCyc PHENYLSERINE-ALDOLASE-RXN; SABIO-RK 1864; BRENDA BR358,BS381818
- methionyl-tRNA formyltransferase (EC 2.1.2.9): N10-formyltetrahydrofolate + L-methionyl-[initiator tRNAMet] = tetrahydrofolate + N-formyl-L-methionyl-[initiator tRNAmet] + H+
   note: natural substrates, nucleotide
   ids: MetaCyc METHIONYL-TRNA-FORMYLTRANSFERASE-RXN
-  (EC 2.1.2): N10-formyltetrahydrofolate + dTDP-3-amino-3,6-dideoxy-alpha-D-galactopyranose = tetrahydrofolate + dTDP-3-deoxy-3-formamido-alpha-D-fucose + H+
   note: natural substrates
   ids: MetaCyc RXN-22038
-  (EC 2.1.2): UDP-2-acetamido-4-amino-2,4,6-trideoxy-alpha-D-galactose + N10-formyltetrahydrofolate = UDP-2-acetamido-4-formamido-2,4,6-trideoxy-alpha-D-galactose + tetrahydrofolate + H+
   note: This reaction may be catalyzed by WekD of E. coli O119. However, as of 2021 the absolute configuration and stereoselective information of the substrate and product of WekD are not known, and thus it may catalyze a reaction with different epimers |CITS: [34271479]|.; natural substrates
   ids: MetaCyc RXN-22588
- aminomethyltransferase (EC 2.1.2.10): [protein]-S8-aminomethyldihydrolipoyllysine + tetrahydrofolate = [protein]-dihydrolipoyllysine + 5,10-methylenetetrahydrofolate + NH3
   note: natural substrates
   ids: BRENDA BR43939
- methionyl-tRNA formyltransferase (EC 2.1.2.9): 10-formyltetrahydrofolate + L-methionyl-tRNAfMet = tetrahydrofolate + N-formylmethionyl-tRNAfMet
   note: natural substrates, nucleotide
   ids: BRENDA BR43947
- phosphoribosylaminoimidazolecarboxamide formyltransferase (EC 2.1.2.3): 10-formyl-7,8-dihydrofolate + 5-amino-1-(5-phospho-D-ribosyl)imidazole-4-carboxamide = dihydrofolate + 5-formamido-1-(5-phospho-D-ribosyl)imidazole-4-carboxamide
   note: natural substrates
   ids: BRENDA BS419230
- cytidylate 5-hydroxymethyltransferase (EC 2.1.2.B2): 5,10-methylenetetrahydrofolate + H2O + cytidylate = tetrahydrofolate + 5-hydroxymethylcytidylate
   note: natural substrates
   ids: BRENDA BR51681
- cytidylate 5-hydroxymethyltransferase (EC 2.1.2.B2): 5,10-methylenetetrahydrofolate + H2O + CMP = tetrahydrofolate + 5-hydroxymethyl-CMP
   note: natural substrates
   ids: BRENDA BS454201